Network model for CTNNB1
Gene expression and pathway analysis of CTNNB1 in cancer and stem cells. Shihori Tanabe, et al. World J Stem Cells. 2016 Nov 26;8(11):384-395. PMC5120243, F4

Network model for CTNNB1. The molecular network model for CTNNB1 signaling is shown. The extracted networks for pathways in cancer, Hippo signaling pathway and the Wnt signaling pathway (KEGG) were merged and are shown in a molecular network model. Wnt signaling and adherens junction molecules cross-talk via CTNNB1. Activated CTNNB1 induces the transcription of anti-apoptosis genes and pro-proliferation genes.

Automatic matches of the figure's words to Homo sapiens gene names (unchecked): CDH1, CTNNB1, SOX2, GSK3B, MYC, AXIN1, APC
Automatic matches of the figure's words to Mus musculus gene names (unchecked): Cdh1, Ctnnb1, Sox2, Gsk3b, Myc, Axin1, Axin2, Apc
